One subsystem of iECSP_1301, a genome-scale metabolic model of Escherichia coli O157:H7 str. TW14359: 56 reactions and 43 genes.

reaction | equation | compartment | EC | gene rule | PMID
Core oligosaccharide lipid A transport via ABC system (periplasm) | ATP [cytosol] + Core oligosaccharide lipid A [cytosol] + H2O [cytosol] => ADP [cytosol] + Core oligosaccharide lipid A [periplasm] + H+ [cytosol] + Phosphate [cytosol] | several | - | msbA [ECSP_1018] | -
Lipid A core kinase (periplasm) | Core oligosaccharide lipid A + Undecaprenyl diphosphate => Core oligosaccharide lipid A diphosphate + Undecaprenyl phosphate | periplasm | - | yeiU [ECSP_3054] | -
Core oligosaccharide lipid A diphosphate transport via ABC system (periplasm to extracellular) | ATP [cytosol] + Core oligosaccharide lipid A diphosphate [periplasm] + H2O [cytosol] => ADP [cytosol] + Core oligosaccharide lipid A diphosphate [extracellular space] + H+ [cytosol] + Phosphate [cytosol] | several | - | yhbN [ECSP_4175] and yhbG [ECSP_4176] and yrbK [ECSP_4174] and yjgP [ECSP_5362] and yjgQ [ECSP_5363] | -
Undecaprenyl phosphate transport (cytoplasm to periplasm) | Undecaprenyl phosphate [periplasm] => Undecaprenyl phosphate [cytosol] | several | - | - | -
Undecaprenyl phosphate-L-Ara4FN transferase | Undecaprenyl phosphate + Uridine 5''-diphospho-{beta}-4-deoxy-4-formamido-L-arabinose => Undecaprenyl phosphate-4-amino-4-formyl-L-arabinose + UDP | cytosol | - | arnC [ECSP_3131] | -
Undecaprenyl phosphate-L-Ara4FN formylase | H2O + Undecaprenyl phosphate-4-amino-4-formyl-L-arabinose => Formate + Undecaprenyl phosphate-4-amino-4-deoxy-L-arabinose | cytosol | - | yfbH [ECSP_3133] | -
Transport (cytoplasm to periplasm) | Undecaprenyl phosphate-4-amino-4-deoxy-L-arabinose [cytosol] => Undecaprenyl phosphate-4-amino-4-deoxy-L-arabinose [periplasm] | several | - | yfbW [ECSP_3135] and yfbJ [ECSP_3136] | -
4-amino-4-deoxy-L-arabinotransferase (LPS lipid A modification, periplasmic face of membrane)) | Core oligosaccharide lipid A + Undecaprenyl phosphate-4-amino-4-deoxy-L-arabinose => 4-Amino-4-deoxy-L-arabinose modified core oligosaccharide lipid A + Undecaprenyl phosphate | periplasm | - | arnT [ECSP_3134] | -
Arabinose modified core oligosaccharide lipid A transport via ABC system (periplasm to extracellular) | 4-Amino-4-deoxy-L-arabinose modified core oligosaccharide lipid A [periplasm] + ATP [cytosol] + H2O [cytosol] => 4-Amino-4-deoxy-L-arabinose modified core oligosaccharide lipid A [extracellular space] + ADP [cytosol] + H+ [cytosol] + Phosphate [cytosol] | several | - | yhbN [ECSP_4175] and yhbG [ECSP_4176] and yrbK [ECSP_4174] and yjgP [ECSP_5362] and yjgQ [ECSP_5363] | -
Core oligosaccharide lipid A transport via ABC system (periplasm to extracellular) | ATP [cytosol] + Core oligosaccharide lipid A [periplasm] + H2O [cytosol] => ADP [cytosol] + Core oligosaccharide lipid A [extracellular space] + H+ [cytosol] + Phosphate [cytosol] | several | - | yhbN [ECSP_4175] and yhbG [ECSP_4176] and yrbK [ECSP_4174] and yjgP [ECSP_5362] and yjgQ [ECSP_5363] | -
Core oligosaccharide lipid A:hexadecanoate transferase (n-C16:0) (extracellular membrane) | Core oligosaccharide lipid A + H+ + Hexadecanoate (n-C16:0) => H2O + Hepta-acylated core oligosaccharide lipid A (E. coli) | extracellular space | - | crcA [ECSP_0676] | -
Enterobacterial common antigen (x4) core oligosaccharide lipid A transport via ABC system (periplasm to extracellular) | ATP [cytosol] + (enterobacterial common antigen)x4 core oligosaccharide lipid A [periplasm] + H2O [cytosol] => ADP [cytosol] + (enterobacterial common antigen)x4 core oligosaccharide lipid A [extracellular space] + H+ [cytosol] + Phosphate [cytosol] | several | - | yhbN [ECSP_4175] and yhbG [ECSP_4176] and yrbK [ECSP_4174] and yjgP [ECSP_5362] and yjgQ [ECSP_5363] | -
Enterobacterial common antigen transferase (flippase, cytoplasm to periplasm) | Undecaprenyl-diphospho N-acetylglucosamine-N-acetylmannosaminuronate-N-acetamido-4,6-dideoxy-D-galactose [cytosol] => Undecaprenyl-diphospho N-acetylglucosamine-N-acetylmannosaminuronate-N-acetamido-4,6-dideoxy-D-galactose [periplasm] | several | - | wzxE [ECSP_4840] | -
Enterobacterial common antigen polymerase (periplasm) | 2 Undecaprenyl-diphospho N-acetylglucosamine-N-acetylmannosaminuronate-N-acetamido-4,6-dideoxy-D-galactose => (enterobacterial common antigen)x2 undecaprenyl-diphosphate + H+ + Undecaprenyl diphosphate | periplasm | - | ECSP_4842 and wzzE [ECSP_4833] | -
Enterobacterial common antigen polymerase (periplasm) | (enterobacterial common antigen)x2 undecaprenyl-diphosphate + Undecaprenyl-diphospho N-acetylglucosamine-N-acetylmannosaminuronate-N-acetamido-4,6-dideoxy-D-galactose => (enterobacterial common antigen)x3 undecaprenyl-diphosphate + H+ + Undecaprenyl diphosphate | periplasm | - | ECSP_4842 and wzzE [ECSP_4833] | -
Enterobacterial common antigen polymerase (periplasm) | (enterobacterial common antigen)x3 undecaprenyl-diphosphate + Undecaprenyl-diphospho N-acetylglucosamine-N-acetylmannosaminuronate-N-acetamido-4,6-dideoxy-D-galactose => (enterobacterial common antigen)x4 undecaprenyl-diphosphate + H+ + Undecaprenyl diphosphate | periplasm | - | ECSP_4842 and wzzE [ECSP_4833] | -
Glucosyltransferase I (LPS core synthesis) | Inner core oligosaccharide lipid A (E coli) + UDPglucose => Glucosyl-inner core oligosaccharide lipid A + H+ + UDP | cytosol | - | rfaG [ECSP_4625] | -
KDO(2)-lipid IV A transport via ABC system (periplasm to extracellular) | ATP [cytosol] + H2O [cytosol] + KDO(2)-lipid IV(A) [periplasm] => ADP [cytosol] + H+ [cytosol] + KDO(2)-lipid IV(A) [extracellular space] + Phosphate [cytosol] | several | - | yhbN [ECSP_4175] and yhbG [ECSP_4176] and yrbK [ECSP_4174] and yjgP [ECSP_5362] and yjgQ [ECSP_5363] | -
3-deoxy -D-manno-octulosonic -acid 8-phosphate synthase | D-Arabinose 5-phosphate + H2O + Phosphoenolpyruvate => 3-Deoxy-D-manno-octulosonate 8-phosphate + Phosphate | cytosol | 2.5.1.55 | kdsA [ECSP_1605] | -
3-deoxy-manno-octulosonate-8-phosphatase | H2O + 3-Deoxy-D-manno-octulosonate 8-phosphate => 3-Deoxy-D-manno-2-octulosonate + Phosphate | cytosol | 3.1.3.45 | kdsC [ECSP_4173] | -
3-deoxy-manno-octulosonate cytidylyltransferase | CTP + 3-Deoxy-D-manno-2-octulosonate => CMP-3-deoxy-D-manno-octulosonate + Diphosphate | cytosol | 2.7.7.38 | kdsB [ECSP_1022] | -
3-deoxy-D-manno-octulosonic acid transferase | CMP-3-deoxy-D-manno-octulosonate + 2,3,2'3'-Tetrakis(beta-hydroxymyristoyl)-D-glucosaminyl-1,6-beta-D-glucosamine 1,4'-bisphosphate => CMP + H+ + KDO-lipid IV(A) | cytosol | 2.4.99.12 | kdtA [ECSP_4627] | -
3-deoxy-D-manno-octulosonic acid transferase | CMP-3-deoxy-D-manno-octulosonate + KDO-lipid IV(A) => CMP + H+ + KDO(2)-lipid IV(A) | cytosol | 2.4.99.13 | kdtA [ECSP_4627] | -
Endotoxin Synthesis (lauroyl transferase) | Dodecanoyl-ACP (n-C12:0ACP) + KDO(2)-lipid IV(A) => Acyl carrier protein + KDO(2)-lipid IV(A) with laurate | cytosol | 2.3.1.241 | lpxL [ECSP_1355] | -
UDP-N-acetylglucosamine acyltransferase | (R)-3-Hydroxytetradecanoyl-[acyl-carrier protein] + UDP-N-acetyl-D-glucosamine <=> Acyl carrier protein + UDP-3-O-(3-hydroxytetradecanoyl)-N-acetylglucosamine | cytosol | 2.3.1.129 | acpP [ECSP_1395] and lpxA [ECSP_0180] | -
UDP-3-O-acetylglucosamine deacetylase | H2O + UDP-3-O-(3-hydroxytetradecanoyl)-N-acetylglucosamine => Acetate + UDP-3-O-(3-hydroxytetradecanoyl)-D-glucosamine | cytosol | 3.5.1.108 | lpxC [ECSP_0099] | -
UDP-3-O-(3-hydroxymyristoyl)glucosamine acyltransferase | (R)-3-Hydroxytetradecanoyl-[acyl-carrier protein] + UDP-3-O-(3-hydroxytetradecanoyl)-D-glucosamine => Acyl carrier protein + H+ + UDP-2,3-bis(3-hydroxytetradecanoyl)glucosamine | cytosol | 2.3.1.191 | lpxD [ECSP_0178] | -
Lipid A disaccaride synthase | 2,3-Bis(3-hydroxytetradecanoyl)-beta-D-glucosaminyl 1-phosphate + UDP-2,3-bis(3-hydroxytetradecanoyl)glucosamine => H+ + Lipid A Disaccharide + UDP | cytosol | 2.4.1.182 | lpxB [ECSP_0181] | -
Tetraacyldisaccharide 4'kinase | ATP + Lipid A Disaccharide => ADP + H+ + 2,3,2'3'-Tetrakis(beta-hydroxymyristoyl)-D-glucosaminyl-1,6-beta-D-glucosamine 1,4'-bisphosphate | cytosol | 2.7.1.130 | lpxK [ECSP_1019] | -
UDP-sugar hydrolase | H2O + UDP-2,3-bis(3-hydroxytetradecanoyl)glucosamine => 2 H+ + 2,3-Bis(3-hydroxytetradecanoyl)-beta-D-glucosaminyl 1-phosphate + UMP | cytosol | 3.6.1.54 | lpxH [ECSP_0598] | -
Endotoxin Synthesis (myristoyl transferase) | KDO(2)-lipid IV(A) with laurate + Myristoyl-ACP (n-C14:0ACP) => Acyl carrier protein + KDO(2)-lipid (A) | cytosol | 2.3.1.243 | lpxM [ECSP_2429] | -
Heptosyltransferase I (LPS core synthesis) | ADP-L-glycero-D-manno-heptose + KDO(2)-lipid (A) => ADP + H+ + Heptosyl-kdo2-lipidA | cytosol | 2.4 | rfaC [ECSP_4618] | -
Heptosyltransferase II (LPS core synthesis) | ADP-L-glycero-D-manno-heptose + Heptosyl-kdo2-lipidA => ADP + H+ + Heptosyl-heptosyl-kdo2-lipidA | cytosol | 2 | rfaF [ECSP_4617] | -
LPS heptose kinase I (LPS core synthesis) | ATP + Heptosyl-heptosyl-kdo2-lipidA => ADP + H+ + Phospho-heptosyl-heptosyl-kdo2-lipidA | cytosol | - | waaP [ECSP_4624] | -
Heptosyltransferase III (LPS core synthesis) | ADP-L-glycero-D-manno-heptose + Phospho-heptosyl-heptosyl-kdo2-lipidA => ADP + H+ + Heptosyl-phospho-heptosyl-heptosyl-kdo2-lipidA | cytosol | - | ECSP_4626 | -
Lipid A transport via ABC system (periplasm) | ATP [cytosol] + H2O [cytosol] + KDO(2)-lipid (A) [cytosol] => ADP [cytosol] + H+ [cytosol] + KDO(2)-lipid (A) [periplasm] + Phosphate [cytosol] | several | - | msbA [ECSP_1018] | -
Lipid A transport via ABC system (periplasm to extracellular) | ATP [cytosol] + H2O [cytosol] + KDO(2)-lipid (A) [periplasm] => ADP [cytosol] + H+ [cytosol] + KDO(2)-lipid (A) [extracellular space] + Phosphate [cytosol] | several | - | yhbN [ECSP_4175] and yhbG [ECSP_4176] and yrbK [ECSP_4174] and yjgP [ECSP_5362] and yjgQ [ECSP_5363] | -
Lipid A:hexadecanoate transferase (n-C16:0) (extracellular membrane) | H+ + Hexadecanoate (n-C16:0) + KDO(2)-lipid (A) => H2O + Hepta-acylated KDO(2)-lipid (A) | extracellular space | - | crcA [ECSP_0676] | -
Phosphoethanolamine transferase (c-C16:1) | KDO(2)-lipid (A) + Phosphatidylethanolamine (dihexadec-9enoyl, n-C16:1) => 1,2-Diacyl-sn-glycerol (dihexadec-9-enoyl, n-C16:1) + Phosphoethanolamine KDO(2)-lipid (A) | periplasm | - | eptB [ECSP_4537] | -
Phosphoethanolamine lipid A transport via ABC system (periplasm to extracellular) | ATP [cytosol] + Phosphoethanolamine KDO(2)-lipid (A) [periplasm] + H2O [cytosol] => ADP [cytosol] + Phosphoethanolamine KDO(2)-lipid (A) [extracellular space] + H+ [cytosol] + Phosphate [cytosol] | several | - | yhbN [ECSP_4175] and yhbG [ECSP_4176] and yrbK [ECSP_4174] and yjgP [ECSP_5362] and yjgQ [ECSP_5363] | -
Phosphoethanolamine transferase (c-C16:1) | KDO(2)-lipid (A) + Phosphatidylethanolamine (dioctadec-11-enoyl, n-C18:1) => 1,2-Diacyl-sn-glycerol (dioctadec-11-enoyl, n-C18:1) + Phosphoethanolamine KDO(2)-lipid (A) | periplasm | - | eptB [ECSP_4537] | -
Endotoxin Synthesis (palmitoleoyl ACP) | Cis-hexadec-9-enoyl-[acyl-carrier protein] (n-C16:1) + KDO(2)-lipid IV(A) => Acyl carrier protein + KDO(2)-lipid IV(A) with palmitoleoyl | cytosol | - | lpxP [ECSP_3327] | -
Endotoxin Synthesis (myristoyl transferase) | KDO(2)-lipid IV(A) with palmitoleoyl + Myristoyl-ACP (n-C14:0ACP) => Acyl carrier protein + Cold adapted KDO(2)-lipid (A) | cytosol | - | lpxM [ECSP_2429] | -
Lipid (cold) A transport via ABC system (periplasm) | ATP [cytosol] + H2O [cytosol] + Cold adapted KDO(2)-lipid (A) [cytosol] => ADP [cytosol] + H+ [cytosol] + Cold adapted KDO(2)-lipid (A) [periplasm] + Phosphate [cytosol] | several | - | msbA [ECSP_1018] | -
Cold lipid A transport via ABC system (periplasm to extracellular) | ATP [cytosol] + H2O [cytosol] + Cold adapted KDO(2)-lipid (A) [periplasm] => ADP [cytosol] + H+ [cytosol] + Cold adapted KDO(2)-lipid (A) [extracellular space] + Phosphate [cytosol] | several | - | yhbN [ECSP_4175] and yhbG [ECSP_4176] and yrbK [ECSP_4174] and yjgP [ECSP_5362] and yjgQ [ECSP_5363] | -
O16 antigen (x4) core oligosaccharide lipid A transport via ABC system (periplasm to extracellular) | ATP [cytosol] + H2O [cytosol] + (O16 antigen)x4 core oligosaccharide lipid A [periplasm] => ADP [cytosol] + H+ [cytosol] + (O16 antigen)x4 core oligosaccharide lipid A [extracellular space] + Phosphate [cytosol] | several | - | yhbN [ECSP_4175] and yhbG [ECSP_4176] and yrbK [ECSP_4174] and yjgP [ECSP_5362] and yjgQ [ECSP_5363] | -
Rhamanosyl-N-acetylglucosamyl-undecaprenyl diphosphate O-acetyltransferase (LPS O16 antigen biosynthesis) | Acetyl-CoA + Rhamanosyl-N-acetylglucosamyl-undecaprenyl diphosphate => O-acetyl-rhamanosyl-N-acetylglucosamyl-undecaprenyl diphosphate + CoA | cytosol | - | wbbJ | -
Glucosyltransferase II (LPS O16 antigen biosynthesis) | Galactofuranosyl-glucosyl-O-acetyl-rhamanosyl-N-acetylglucosamyl-undecaprenyl diphosphate + UDPglucose => H+ + O16 antigen undecaprenyl diphosphate + UDP | cytosol | - | - | -
Sedoheptulose 7-phosphate isomerase | Sedoheptulose 7-phosphate => D-Glycero-D-manno-heptose 7-phosphate | cytosol | 5.3.1.28 | lpcA [ECSP_0254] | -
D-glycero-D-manno-heptose 7-phosphate kinase | ATP + D-Glycero-D-manno-heptose 7-phosphate => ADP + D-Glycero-D-manno-heptose 1,7-bisphosphate + H+ | cytosol | - | rfaE [ECSP_4025] | -
D-glycero-D-manno-heptose 1,7-bisphosphate phosphatase | D-Glycero-D-manno-heptose 1,7-bisphosphate + H2O => D-Glycero-D-manno-heptose 1-phosphate + Phosphate | cytosol | - | gmhB [ECSP_0199] | -
D-glycero-D-manno-hepose 1-phosphate adenyltransferase | ATP + D-Glycero-D-manno-heptose 1-phosphate + H+ => ADP-D-glycero-D-manno-heptose + Diphosphate | cytosol | 2.7.7.70 | rfaE [ECSP_4025] | -
ADP-D-glycero-D-manno-heptose epimerase | ADP-D-glycero-D-manno-heptose => ADP-L-glycero-D-manno-heptose | cytosol | 5.1.3.20 | rfaD [ECSP_4616] | -
UDP-glucuronate C-4'' decarboxylase | NAD+ + UDP-D-glucuronate => CO2 + NADH + UDP-4-keto-pyranose | cytosol | 1.1.1.305 | arnA [ECSP_3132] | -
UDP-4''-ketopentose:UDP-4-amino-4-deoxy-L-arabinose aminotransferase | L-Glutamate + UDP-4-keto-pyranose <=> 2-Oxoglutarate + Uridine 5''-diphospho-{beta}-4-deoxy-4-amino-L-arabinose | cytosol | 2.6.1.87 | arnB [ECSP_3130] | -
UDP-L-Ara4N formyltransferase | 10-Formyltetrahydrofolate + Uridine 5''-diphospho-{beta}-4-deoxy-4-amino-L-arabinose => H+ + 5,6,7,8-Tetrahydrofolate + Uridine 5''-diphospho-{beta}-4-deoxy-4-formamido-L-arabinose | cytosol | 2.1.2.13 | arnA [ECSP_3132] | -

Subsystem: Lipopolysaccharide Biosynthesis / Recycling